L-histidine biosynthesis in Yersinia pestis (strain Pestoides F)

Class: Amino-acid biosynthesis

Sub-pathway: L-histidine from 5-phospho-alpha-D-ribose 1-diphosphate
Step 1 of 9: ATP phosphoribosyltransferase, gene hisG (YPDSF_1427), UniProt A4TKK2, EC 2.4.2.17
  1-(5-phospho-beta-D-ribosyl)-ATP + diphosphate = 5-phospho-alpha-D-ribose 1-diphosphate + ATP [RHEA:18473]
  Cofactors: Mg(2+)
  Regulation: Feedback inhibited by histidine.
  Location: Cytoplasm
  Function: Catalyzes the condensation of ATP and 5-phosphoribose 1-diphosphate to form N'-(5'-phosphoribosyl)-ATP (PR-ATP). Has a crucial role in the pathway because the rate of histidine biosynthesis seems to be controlled primarily by regulation of HisG enzymatic activity.
  Evidence for the pathway: by sequence model
Step 4 of 9: 1-(5-phosphoribosyl)-5-[(5-phosphoribosylamino)methylideneamino] imidazole-4-carboxamide isomerase, gene hisA (YPDSF_1432), UniProt A4TKK7, EC 5.3.1.16
  1-(5-phospho-beta-D-ribosyl)-5-[(5-phospho-beta-D-ribosylamino)methylideneamino]imidazole-4-carboxamide = 5-[(5-phospho-1-deoxy-D-ribulos-1-ylimino)methylamino]-1-(5-phospho-beta-D-ribosyl)imidazole-4-carboxamide [RHEA:15469]
  Location: Cytoplasm
  Evidence for the pathway: by sequence model
Step 5 of 9: Imidazole glycerol phosphate synthase subunit HisF, gene hisF (YPDSF_1433), UniProt A4TKK8, EC 4.3.2.10
  5-[(5-phospho-1-deoxy-D-ribulos-1-ylimino)methylamino]-1-(5-phospho-beta-D-ribosyl)imidazole-4-carboxamide + L-glutamine = D-erythro-1-(imidazol-4-yl)glycerol 3-phosphate + 5-amino-1-(5-phospho-beta-D-ribosyl)imidazole-4-carboxamide + L-glutamate + H(+) [RHEA:24793]
  Location: Cytoplasm
  Function: IGPS catalyzes the conversion of PRFAR and glutamine to IGP, AICAR and glutamate. The HisF subunit catalyzes the cyclization activity that produces IGP and AICAR from PRFAR using the ammonia provided by the HisH subunit.
  Evidence for the pathway: by sequence model
Step 7 of 9: Histidinol-phosphate aminotransferase, gene hisC (YPDSF_1429), UniProt A4TKK4, EC 2.6.1.9
  L-histidinol phosphate + 2-oxoglutarate = 3-(imidazol-4-yl)-2-oxopropyl phosphate + L-glutamate [RHEA:23744]
  Cofactors: pyridoxal 5'-phosphate
  Evidence for the pathway: by sequence model
